CBFA2T3: pathway-derived functional interactions
Reactome functional interaction network. Organism: Homo sapiens.

- CBFA2T3 is acted on by [expression control] EBF1, NFKB1, TCF12, ZBTB7A.
- CBFA2T3 is functionally linked, without direction, to [same complex, shared input] ERBB4.